# SLC24A3
Type: protein
Organism: Homo sapiens
Identifier: Q9HC58
Protein name: Sodium/potassium/calcium exchanger 3

Targets:
SLC24A3 up-regulates the quantity of sodium(1+) (chemical) by relocalization. PMID 30173760
SLC24A3 down-regulates the quantity of calcium(2+) (small molecule) by relocalization. PMID 30173760
SLC24A3 down-regulates the quantity of potassium(1+) (small molecule) by relocalization. PMID 30173760